Etv5: innate immunity interactions
Curated in InnateDB. Organism: Mus musculus.

- Etv5 physically associates with Il17a promoter (physical association; Il17a DNA). chromatin immunoprecipitation assay, T-helper 17 cell, spleen, PMID 24486067
- Etv5 physically associates with Il17f promoter (physical association; Il17f DNA). chromatin immunoprecipitation assay, T-helper 17 cell, spleen, PMID 24486067
- Stat3 physically associates with Etv5 promoter (physical association). chromatin immunoprecipitation assay, T-helper 17 cell, spleen, PMID 24486067